Source: MetaCyc pathway diagram

Processes:
1. cys + MoO2-molybdopterin cofactor + A(H2) => H2O + thio-molybdenum cofactor + A + ala
   catalysed by: molybdenum cofactor sulfurtransferase

The pathway described above is: molybdenum cofactor sulfulylation (eukaryotes)

Identifier: PWY-5963
